Kinase or kinase group: PKD1 (protein kinase D1)
Species: Homo sapiens
Database: Phospho.ELM

Substrates and sites (5):
- HSPB1 (heat shock protein family B (small) member 1): S82 AYSRALSRQLSSGVSEIRHTA; PMID 15728188
- HDAC7 (histone deacetylase 7): S155 PEHFPLRKTVSEPNLKLRYKP; PMID 15623513, 18617643, 18509061
- RIN1 (Ras and Rab interactor 1): S351 GRRRPLLRSMSAAFCSLLAPE; PMID 11784866
- PRKD1 (protein kinase D1): S205 NCSGVRRRRLSNVSLTGVSTI; S910 TEMKALGERVSIL; PMID 10867018, 10473617, 14607845, 16563698
- PPP1R14A (protein phosphatase 1 regulatory inhibitor subunit 14A): T38 GGLQKRHARVTVKYDRRELQR; PMID 15003508
